# L13_leader - Streptococcaceae

Organism: Streptococcaceae
Source: RegPrecise 3
Regulator type: RNA regulatory element
Genomes: Streptococcus pyogenes M1 GAS (2 genes); Streptococcus pneumoniae TIGR4 (2 genes); Streptococcus agalactiae 2603V/R (2 genes); Streptococcus mutans UA159 (2 genes); Streptococcus uberis 0140J (2 genes); Lactococcus lactis subsp. cremoris SK11 (2 genes); Lactococcus lactis subsp. lactis Il1403 (2 genes); Streptococcus thermophilus CNRZ1066 (2 genes); Streptococcus mitis B6 (2 genes); Streptococcus sanguinis SK36 (2 genes); Streptococcus suis 05ZYH33 (2 genes); Streptococcus gordonii str. Challis substr. CH1 (2 genes); Streptococcus dysgalactiae subsp. equisimilis GGS_124 (2 genes); Streptococcus equi subsp. zooepidemicus MGCS10565 (2 genes); Streptococcus gallolyticus UCN34 (2 genes)

Regulated gene orthologs, most conserved first:
- rplM (LSU ribosomal protein L13p (L13Ae)): 15 of 15 genomes (SPy1932, SP_0294, SAG0214, SMU.169, SUB0276, LACR_2584, L0409, str0093, smi_1797, SSA_2034, SSU05_1898, SGO_0358, SDEG_0277, Sez_1746, GALLO_0233)
- rpsI (SSU ribosomal protein S9p (S16e)): 15 of 15 genomes (SPy1931, SP_0295, SAG0215, SMU.170, SUB0277, LACR_2583, L0386, str0094, smi_1796, SSA_2033, SSU05_1897, SGO_0359, SDEG_0278, Sez_1745, GALLO_0234)

Biological process: Ribosome biogenesis
Regulator family: RF00555
